1-Lyso-2-arachidonoyl-phosphatidate (Homo sapiens): relations recorded in Recon X
The pairs below are inferred automatically from reactions and complexes. Any citations are for those, not for the pair itself.

1-Lyso-2-arachidonoyl-phosphatidate is produced from 2-arachidonoylglycerol [PMID 11641243].
1-Lyso-2-arachidonoyl-phosphatidate is used to produce 2-arachidonoylglycerol [PMID 11641243].